# MAP1B
Organism: Homo sapiens
Identifier: P46821
Protein name: Microtubule-associated protein 1B

Regulation collected from pathway and interaction resources:
GSK3B (Glycogen synthase kinase-3 beta) inhibits MAP1B [CancerCellMap, HPRD, NetworKIN, PhosphoPoint, REACH, SIGNOR, Sparser; PMID 9570753, 17570479, 15731007, 25775433, 27849007, 25040932]
MAPK8 (Mitogen-activated protein kinase 8) acts on MAP1B [HPRD, NetworKIN, PhosphoPoint; PMID 12689591, 17570479]
ATM (Serine-protein kinase ATM) acts on MAP1B [SPIKE; PMID 17525332]
ATR (Serine/threonine-protein kinase ATR) acts on MAP1B [SPIKE; PMID 18077418]
CUL3 (Cullin-3) inhibits MAP1B [SIGNOR; PMID 18680552]
DAPK1 (Death-associated protein kinase 1) activates MAP1B [SIGNOR; PMID 18806760]
Signalling regulators without a cited paper, each activates MAP1B: CSNK2A1, DAB1, DCC, NLK, NTN1 [Wang]; USP6NL [Cui2007, Wang]
Signalling regulators without a cited paper, each acts on MAP1B: DYRK1A, MAPK1 [iPTMnet]
Signalling regulators without a cited paper, each inhibits MAP1B: PPP2R5D [Wang]
FOXA2 (Hepatocyte nuclear factor 3-beta) induces transcription of MAP1B [ExTRI, NTNU.Curated, Pavlidis2021; PMID 12642491]
Binding partners, no direction known: AMBRA1 [SPIKE; PMID 20562859]; ANP32A [HPRD, Lit-BM-17, SPIKE; PMID 12807913, 16713569]; ATG10 [SPIKE; PMID 20562859]; ATG12 [SPIKE; PMID 20562859]; GAN [HPRD, Lit-BM-17, SPIKE; PMID 12147674, 17145710]; LRRK2 [IntAct, Lit-BM-17; PMID 24754922, 21159966]; MAP1LC3A [SPIKE; PMID 20562859]; MAP1LC3B [HINT, InnateDB, SPIKE; PMID 18083104, 20562859, 35271311, 17580304, 16938900, 7908909]; RASSF1 [HINT, HPRD, Lit-BM-17; PMID 15205320, 24366813, 33961781, 26186194]; SNCA [BioGRID, HPRD; PMID 10764738]; TP53 [DOMINO, SPIKE; PMID 18656471]; TUBB [Cui2007, Wang]

Intercellular roles and location: intracellular